Participants:
- 2-methylbutan-1-ol: CHEBI:48945; formula C5H12O, charge 0; SMILES CCC(C)CO
- butanoyl-CoA [butyryl-CoA(4−)]: CHEBI:57371; formula C25H38N7O17P3S, charge -4; SMILES CCCC(=O)SCCNC(=O)CCNC(=O)[C@H](O)C(C)(C)COP(=O)([O-])OP(=O)([O-])OC[C@H]1O[C@@H](n2cnc3c(N)ncnc32)[C@H](O)[C@@H]1OP(=O)([O-])[O-]
- 2-methylbutyl butanoate: CHEBI:156490; formula C9H18O2, charge 0; SMILES CCCC(=O)OCC(C)CC
- CoA [coenzyme A(4−)]: CHEBI:57287; formula C21H32N7O16P3S, charge -4; SMILES CC(C)(COP(=O)([O-])OP(=O)([O-])OC[C@H]1O[C@@H](n2cnc3c(N)ncnc32)[C@H](O)[C@@H]1OP(=O)([O-])[O-])[C@@H](O)C(=O)NCCC(=O)NCCS
Reaction SMILES (left to right): CCC(C)CO.CCCC(=O)SCCNC(=O)CCNC(=O)[C@H](O)C(C)(C)COP(=O)([O-])OP(=O)([O-])OC[C@H]1O[C@@H](N2C=NC3=C2N=CN=C3N)[C@H](O)[C@@H]1OP(=O)([O-])[O-]>>CCCC(=O)OCC(C)CC.CC(C)(COP(=O)([O-])OP(=O)([O-])OC[C@H]1O[C@@H](N2C=NC3=C2N=CN=C3N)[C@H](O)[C@@H]1OP(=O)([O-])[O-])[C@@H](O)C(=O)NCCC(=O)NCCS
Status: approved, chemically balanced.

Enzymes curated in Swiss-Prot (2 proteins, 1 organisms):
- Malus domestica (Apple) (Pyrus malus): AAT1GSA, Alcohol acyl transferase 1 allele GSa (A0A498KFL4; physiological direction left-to-right; experimental; PMID:24661745); AAT1RGA, Alcohol acyl transferase 1 allele RGa (Q64FJ6; physiological direction left-to-right; experimental; PMID:15955071, PMID:24661745)

Literature: PMID:19691320, PMID:24661745, PMID:15955071

These participants make up RHEA:65464: 2-methylbutan-1-ol + butanoyl-CoA = 2-methylbutyl butanoate + CoA
